Lats2 (MGI:MGI:1354386)
GO-CAM causal activity model. Organism: Mus musculus.

Annotated activities:
- Lats2 acts causally upstream of or within keratinocyte differentiation (results in acquisition of features of keratinocyte) [genetic interaction: PMID 18369314]
- Lats2 acts causally upstream of or within negative regulation of canonical Wnt signaling pathway [genetic interaction: PMID 21512031]
- Lats2 acts causally upstream of or within protein phosphorylation [direct assay: PMID 19289085]
- Lats2 acts causally upstream of or within intracellular protein localization (primary input Yap1) [direct assay: PMID 19289085]
- Lats2 acts causally upstream of or within hippo signaling (occurs in keratinocyte) [genetic interaction: PMID 18369314]
- Lats2 acts causally upstream of or within regulation of organ growth [mutant phenotype: PMID 21512031]
- Lats2 acts causally upstream of or within inner cell mass cell fate commitment [genetic interaction: PMID 23824537]
- Lats2 acts causally upstream of or within inner cell mass cellular morphogenesis [genetic interaction: PMID 23824537]
Other statements:
- Lats2 (located in nucleus) [sequence orthology: GO_REF:0000008]